Arg1: innate immunity interactions
Curated in InnateDB. Organism: Mus musculus.

- Arg1 interacts with Cebpb (physical association; Arg1 dna). unspecified method, PMID 15922518; electrophoretic mobility supershift assay, macrophage, ascites, PMID 15922518
- Arg1 interacts with Irf8 (physical association; Arg1 dna). chromatin immunoprecipitation assay, macrophage, ascites, PMID 21757649
- Arg1 interacts with Sfpi1 (physical association; Arg1 dna). chromatin immunoprecipitation assay, macrophage, ascites, PMID 21757649
- Arg1 interacts with Stat6 (physical association; Arg1 dna). unspecified method, PMID 15922518; electrophoretic mobility supershift assay, macrophage, ascites, PMID 15922518